Agmatine biosynthesis in Pyrobaculum neutrophilum (strain DSM 2338 / JCM 9278 / NBRC 100436 / V24Sta) (Thermoproteus neutrophilus)

Class: Amine and polyamine biosynthesis

Sub-pathway: agmatine from L-arginine
Step 1 of 1: Arginine decarboxylase proenzyme, gene Tneu_0734, UniProt B1YD10, EC 4.1.1.19
  L-arginine + H(+) = agmatine + CO2 [RHEA:17641]
  Cofactors: pyruvate
  Evidence for the pathway: by sequence model
